TUBB1: innate immunity interactions
Curated in InnateDB. Organism: Homo sapiens.

IL7R interacts with TUBB1 (physical association). anti bait coimmunoprecipitation, CD4-positive helper T cell, PMID 20167604